Organism: Aspergillus fumigatus (strain CBS 144.89 / FGSC A1163 / CEA10) (Neosartorya fumigata)

Member: Probable mannosyl-oligosaccharide alpha-1,2-mannosidase 1B, gene mns1B, UniProt B0XMT4, EC 3.2.1.113
  N(4)-(alpha-D-Man-(1->2)-alpha-D-Man-(1->2)-alpha-D-Man-(1->3)-[alpha-D-Man-(1->2)-alpha-D-Man-(1->3)-[alpha-D-Man-(1->2)-alpha-D-Man-(1->6)]-alpha-D-Man-(1->6)]-beta-D-Man-(1->4)-beta-D-GlcNAc-(1->4)-beta-D-GlcNAc)-L-asparaginyl-[protein] (N-glucan mannose isomer 9A1,2,3B1,2,3) + 4 H2O = N(4)-(alpha-D-Man-(1->3)-[alpha-D-Man-(1->3)-[alpha-D-Man-(1->6)]-alpha-D-Man-(1->6)]-beta-D-Man-(1->4)-beta-D-GlcNAc-(1->4)-beta-D-GlcNAc)-L-asparaginyl-[protein] (N-glucan mannose isomer 5A1,2) + 4 beta-D-mannose [RHEA:56008]
  N(4)-(alpha-D-Man-(1->2)-alpha-D-Man-(1->2)-alpha-D-Man-(1->3)-[alpha-D-Man-(1->3)-[alpha-D-Man-(1->2)-alpha-D-Man-(1->6)]-alpha-D-Man-(1->6)]-beta-D-Man-(1->4)-beta-D-GlcNAc-(1->4)-beta-D-GlcNAc)-L-asparaginyl-[protein] (N-glucan mannose isomer 8A1,2,3B1,3) + 3 H2O = N(4)-(alpha-D-Man-(1->3)-[alpha-D-Man-(1->3)-[alpha-D-Man-(1->6)]-alpha-D-Man-(1->6)]-beta-D-Man-(1->4)-beta-D-GlcNAc-(1->4)-beta-D-GlcNAc)-L-asparaginyl-[protein] (N-glucan mannose isomer 5A1,2) + 3 beta-D-mannose [RHEA:56028]
  Cofactors: Ca(2+), Mg(2+)
  Location: Cytoplasmic vesicle lumen
  Function: Involved in the maturation of Asn-linked oligosaccharides. Progressively trims alpha-1,2-linked mannose residues from Man(9)GlcNAc(2) to produce Man(5)GlcNAc(2) (By similarity).
  Evidence for the pathway: by similarity

Pathway: protein glycosylation (protein modification) in Aspergillus fumigatus (strain CBS 144.89 / FGSC A1163 / CEA10) (Neosartorya fumigata).
